Curated chemical-gene interactions, Comparative Toxicogenomics Database
Organism: Rattus norvegicus

Effects on cell and tissue processes:
- [Benzo(a)pyrene affects thymine metabolic process] which results in increased abundance of the compound, in Lung (PMID 36736873)

Compound: Thymine (MeSH D013941)
